# References for The Nuclear Receptor Coactivator 7 (NCOA7) Family (TC 8.A.126)

Doyle, T., O. Moncorgé, B. Bonaventure, D. Pollpeter, M. Lussignol, M. Tauziet, L. Apolonia, M.T. Catanese, C. Goujon, and M.H. Malim. (2018). The interferon-inducible isoform of NCOA7 inhibits endosome-mediated viral entry. Nat Microbiol 3: 1369-1376.
Higuchi, Y., M. Ando, F. Kojima, J. Yuan, A. Hashiguchi, A. Yoshimura, Y. Hiramatsu, S. Nozuma, S. Fukumura, H. Yahikozawa, E. Abe, I. Toyoshima, M. Sugawara, Y. Okamoto, E. Matsuura, and H. Takashima. (2024). Dystonia and Parkinsonism in COA7-related disorders: expanding the phenotypic spectrum. J Neurol 271: 419-430.
Uytterhoeven, V., S. Kuenen, J. Kasprowicz, K. Miskiewicz, and P. Verstreken. (2011). Loss of skywalker reveals synaptic endosomes as sorting stations for synaptic vesicle proteins. Cell 145: 117-132.